Pathway figure: Protein lysine acetylation plays a regulatory role in Bacillus subtilis multicellularity
Paper: Protein lysine acetylation plays a regulatory role in Bacillus subtilis multicellularity. Alicyn Reverdy, et al. PLoS One. 2018;13(9):e0204687. PMC6161898, F1
Possible Homo sapiens genes, matched automatically to the figure's text: ADCY9, ADCY6, ADCY5, ADCY8, ADCY7, ACSS2, DLD, PDHX, ADCY4, ADCY2, PDHB, ADCY3, PTCRA, ADCY1, PDHA1, ADCY10, PDHA2, DLAT

Caption: A model of enzymatic and chemical acetylations on the lysine residues of a putative protein substrate. For the enzymatic mechanism, an acetyltransferase (AcuA in B. subtilis) takes the acetyl group (Ac) from a donor such as acetyl-CoA and adds it to a lysine residue on a target protein. This reaction can be reversed by the activity of a deacetyltransferase (AcuC or SrtN in B. subtilis). Chemical acetylation uses acetyl-phosphate, an intermediate in the acetate metabolic pathway, as the donor of the acetyl group to directly acetylate lysine residues of the target protein. “+” represents the positively charged lysine residue on the target protein. Pdh, pyruvate dehydrogenase; Pta, phosphotransacetylase; AckA, acetate kinase; AcsA, acetyl-CoA synthetase.
